Reaction: H2O + p-Nitrophenyl acetate <-> Acetate + p-Nitrophenol (SABIO-RK)

Acinetobacter gerneri: Carboxylic ester hydrolases (EC 3.1.1). Source: Growth of Acinetobacter gerneri P7 on polyurethane and the purification and characterization of a polyurethanase enzyme (PMID 22228300).
  H2O + p-Nitrophenyl acetate => Acetate + p-Nitrophenol
Bacillus sp.: carboxylesterase (EC 3.1.1.1), Q6DV84. Source: Cloning, recombinant expression and biochemical characterisation of novel esterases from Bacillus sp. associated with the marine sponge Aplysina aerophoba (PMID 15614567).
  p-Nitrophenyl acetate + H2O => Acetate + p-Nitrophenol; rate law Michaelis-Menten; recombinant; pH 7.5; concentration(p-Nitrophenyl acetate) 0.01 to 0.15 M, Km(p-Nitrophenyl acetate) 0.001 M, Vmax 0.003333 M s^-1 g^-1
Bacillus sp.: carboxylesterase (EC 3.1.1.1), Q6DV85. Source: Cloning, recombinant expression and biochemical characterisation of novel esterases from Bacillus sp. associated with the marine sponge Aplysina aerophoba (PMID 15614567).
  H2O + p-Nitrophenyl acetate => p-Nitrophenol + Acetate; rate law Michaelis-Menten; recombinant; pH 7.5; Vmax 0.001333 M s^-1 g^-1, Km(p-Nitrophenyl acetate) 0.004 M, concentration(p-Nitrophenyl acetate) 0.01 to 0.15 M
Bacillus subtilis: Carboxylic ester hydrolases (EC 3.1.1).
  H2O + p-Nitrophenyl acetate => p-Nitrophenol + Acetate
Bacillus subtilis: carboxylesterase (EC 3.1.1.1). Source: A novel esterase from Bacillus subtilis (RRL 1789): purification and characterization of the enzyme (PMID 16269247).
  p-Nitrophenyl acetate + H2O => p-Nitrophenol + Acetate; rate law Michaelis-Menten; pH 7.5, 37 °C; concentration(p-Nitrophenyl acetate) 0 to 0.02 M, Km(p-Nitrophenyl acetate) 5e-05 M
Bos taurus: acetylesterase (EC 3.1.1.6). Source: Bovine lens aldehyde dehydrogenase. Kinetics and mechanism (PMID 6651766).
  p-Nitrophenyl acetate + H2O => Acetate + p-Nitrophenol; tissue lens; rate law Michaelis-Menten; Km(p-Nitrophenyl acetate) 4.3e-06 M, kcat 0.26 s^-1
Equus caballus: aldehyde dehydrogenase (NAD+) (EC 1.2.1.3).
  H2O + p-Nitrophenyl acetate => p-Nitrophenol + Acetate; pH 7.5, 25 °C; concentration(p-Nitrophenyl acetate) 1e-06 to 0.0003 M, Vmax 5.217e-07 M s^-1, Km(p-Nitrophenyl acetate) 0.000125 M, Vmax 1.133e-07 M s^-1, kcat 1.21 s^-1, concentration(unknown compound) 4.3e-07 M, kcat 0.26 s^-1, Km(p-Nitrophenyl acetate) 9.4e-06 M
  H2O + p-Nitrophenyl acetate => Acetate + p-Nitrophenol; pH 7.5, 25 °C; concentration(NAD+) 0.00012 M, Km(p-Nitrophenyl acetate) 5.26e-05 M, concentration(p-Nitrophenyl acetate) 1e-06 to 0.0003 M, kcat 2.21 s^-1, Vmax 9.5e-07 M s^-1, kcat 1.44 s^-1, Km(p-Nitrophenyl acetate) 1.06e-05 M, concentration(unknown compound) 4.3e-07 M, Vmax 6.167e-07 M s^-1
Escherichia coli: Carboxylic ester hydrolases (EC 3.1.1), aes (P23872). Source: An esterase from Escherichia coli with a sequence similarity to hormone-sensitive lipase (PMID 9576853).
  H2O + p-Nitrophenyl acetate => p-Nitrophenol + Acetate; rate law Michaelis-Menten; recombinant; pH 7.1, 25 °C; kcat/Km(p-Nitrophenyl acetate) 2.05e+04 M^-1 s^-1, kcat 30.8 s^-1, Km(p-Nitrophenyl acetate) 0.0015 M
Escherichia coli: carboxylesterase (EC 3.1.1.1).
  H2O + p-Nitrophenyl acetate => p-Nitrophenol + Acetate; rate law Michaelis-Menten; recombinant; pH 8, 37 °C; kcat 18.5 ± 1.7 s^-1, Km(p-Nitrophenyl acetate) 0.00029 ± 4e-05 M, kcat/Km(p-Nitrophenyl acetate) 6.38e+04 M^-1 s^-1
Escherichia coli: S-formylglutathione hydrolase (EC 3.1.2.12), yeiG (P33018). Source: Molecular basis of formaldehyde detoxification. Characterization of two S-formylglutathione hydrolases from Escherichia coli, FrmB and YeiG (PMID 16567800).
  H2O + p-Nitrophenyl acetate => Acetate + p-Nitrophenol; rate law Michaelis-Menten; recombinant; pH 8, 37 °C; kcat/Km(p-Nitrophenyl acetate) 570 M^-1 s^-1, concentration(p-Nitrophenyl acetate) 5e-06 to 0.0015 M, Vmax 8.333e-06 ± 1.333e-06 mol s^-1 g^-1, Km(p-Nitrophenyl acetate) 0.00045 ± 5e-05 M, concentration(unknown compound) 0.002 to 0.01 mg/ml, kcat 0.26 ± 0.04 s^-1
Escherichia coli: S-formylglutathione hydrolase (EC 3.1.2.12), frmB (P51025). Source: Molecular basis of formaldehyde detoxification. Characterization of two S-formylglutathione hydrolases from Escherichia coli, FrmB and YeiG (PMID 16567800).
  H2O + p-Nitrophenyl acetate => p-Nitrophenol + Acetate; rate law Michaelis-Menten; recombinant; pH 8, 37 °C; concentration(unknown compound) 0.002 to 0.01 mg/ml, concentration(p-Nitrophenyl acetate) 5e-06 to 0.0015 M, Vmax 9.667e-06 ± 3.333e-07 mol s^-1 g^-1, Km(p-Nitrophenyl acetate) 0.00029 ± 2e-05 M, kcat/Km(p-Nitrophenyl acetate) 1030 M^-1 s^-1, kcat 0.3 ± 0.01 s^-1
Felis silvestris catus: carboxylesterase (EC 3.1.1.1), CES5A (Q8I034). Source: Molecular cloning and characterization of a novel carboxylesterase-like protein that is physiologically present at high concentrations in the urine of domestic cats (Felis catus) (PMID 12401131).
  p-Nitrophenyl acetate + H2O => p-Nitrophenol + Acetate; tissue urine; rate law Michaelis-Menten; pH 8; Km(p-Nitrophenyl acetate) 0.000506 M, Vmax 0.0001268 mol s^-1 g^-1
Helicobacter pylori: acetylesterase (EC 3.1.1.6), pgdA (O25080). Source: Biochemical Characterization of Hypothetical Proteins from Helicobacter pylori (PMID 23825549).
  p-Nitrophenyl acetate + H2O => p-Nitrophenol + Acetate; rate law Michaelis-Menten; pH 6, 30 °C; Vmax 0.0006233 ± 2.833e-05 M s^-1, concentration(p-Nitrophenyl acetate) 0 to 0.002 M, kcat 20.15 ± 0.9167 s^-1, concentration(unknown compound) 0 to 1.2e-08 M, kcat/Km(p-Nitrophenyl acetate) 1.12e+05 M^-1 s^-1, Km(p-Nitrophenyl acetate) 0.00018 ± 5e-05 M
Hevea brasiliensis: Carboxylic ester hydrolases (EC 3.1.1).
  p-Nitrophenyl acetate + H2O => p-Nitrophenol + Acetate; rate law Michaelis-Menten; recombinant; pH 7.2, 25 °C; concentration(unknown compound) 0.05 to 0.1 mg/ml, Km(p-Nitrophenyl acetate) 0.001 ± 7e-05 M, concentration(p-Nitrophenyl acetate) 2.5e-05 to 0.002 M, kcat/Km(p-Nitrophenyl acetate) 1.833 M^-1 s^-1, kcat 0.001833 ± 0.0003333 s^-1
Hirudo medicinalis: acetylcholinesterase (EC 3.1.1.7). Source: Solubilization, molecular forms, purification and substrate specificity of two acetylcholinesterases in the medicinal leech (Hirudo medicinalis) (PMID 7702560).
  H2O + p-Nitrophenyl acetate => Acetate + p-Nitrophenol; rate law Michaelis-Menten; pH 7.2, 25 °C; kcat/Km(p-Nitrophenyl acetate) 110 M^-1 s^-1, Vmax 2.667e-06 mol s^-1 g^-1, concentration(p-Nitrophenyl acetate) 3e-06 to 0.0001 M, kcat 0.23 s^-1, Km(p-Nitrophenyl acetate) 0.002 M
  p-Nitrophenyl acetate + H2O => Acetate + p-Nitrophenol; rate law Michaelis-Menten; pH 7.2, 25 °C; Vmax 1.25e-05 mol s^-1 g^-1, concentration(p-Nitrophenyl acetate) 3e-06 to 0.0001 M, Km(p-Nitrophenyl acetate) 0.00056 M, kcat 0.93 s^-1, kcat/Km(p-Nitrophenyl acetate) 1660 M^-1 s^-1
Homo sapiens: alcohol dehydrogenase (EC 1.1.1.1).
  p-Nitrophenyl acetate + H2O => p-Nitrophenol + Acetate; rate law Michaelis-Menten; recombinant; pH 7.4, 25 °C; kcat 1.433 s^-1, Km(p-Nitrophenyl acetate) 0.0002 M
Homo sapiens: aldehyde dehydrogenase (NAD+) (EC 1.2.1.3). Source: Aldehyde dehydrogenase. Covalent intermediate in aldehyde dehydrogenation and ester hydrolysis (PMID 1546951).
  p-Nitrophenyl acetate + H2O => Acetate + p-Nitrophenol; tissue liver; rate law Michaelis-Menten; pH 7, 25 °C; Km(p-Nitrophenyl acetate) 4e-07 to 2.6e-06 M, concentration(p-Nitrophenyl acetate) 1e-07 to 1e-05 M, concentration(unknown compound) 4e-08 to 1.8e-05 M, kcat 1.333e-06 to 2e-06 mol s^-1 g^-1
Homo sapiens: aldehyde dehydrogenase (NAD+) (EC 1.2.1.3), ALDH2 (P05091). Source: Aldehyde dehydrogenase. Covalent intermediate in aldehyde dehydrogenation and ester hydrolysis (PMID 1546951).
  p-Nitrophenyl acetate + H2O => Acetate + p-Nitrophenol; tissue liver; rate law Michaelis-Menten; pH 7, 25 °C; concentration(p-Nitrophenyl acetate) 1e-07 to 1e-05 M, concentration(unknown compound) 4e-08 to 1.8e-05 M, Km(p-Nitrophenyl acetate) 3e-07 to 2.3e-06 M, kcat 3.667e-06 to 3.833e-06 mol s^-1 g^-1
Homo sapiens: L-glutamate gamma-semialdehyde dehydrogenase (EC 1.2.1.88).
  p-Nitrophenyl acetate + H2O => Acetate + p-Nitrophenol; rate law Michaelis-Menten; pH 7, 25 °C; concentration(p-Nitrophenyl acetate) 6e-05 to 0.0005 M, Vmax/Km(p-Nitrophenyl acetate) 0.5 l g^-1 s^-1, Km(p-Nitrophenyl acetate) 8.3e-05 M, Vmax 4e-05 mol s^-1 g^-1
Homo sapiens: carboxylesterase (EC 3.1.1.1).
  p-Nitrophenyl acetate + H2O => Acetate + p-Nitrophenol; rate law Michaelis-Menten; pH 7.4, 37 °C; Vmax/Km(p-Nitrophenyl acetate) 68.33 s^-1 g^-1, concentration(p-Nitrophenyl acetate) 1.5e-05 to 0.002 M, Vmax 1.65e-06 ± 1e-07 mol s^-1 g^-1, Km(p-Nitrophenyl acetate) 0.00024 ± 4e-05 M
  p-Nitrophenyl acetate + H2O => Acetate + p-Nitrophenol; rate law Michaelis-Menten; pH 7.4, 37 °C; Km(p-Nitrophenyl acetate) 0.00066 ± 5e-05 M, Vmax/Km(p-Nitrophenyl acetate) 21.67 s^-1 g^-1, concentration(p-Nitrophenyl acetate) 1.5e-05 to 0.002 M, Vmax 1.4e-06 ± 5e-08 mol s^-1 g^-1
  p-Nitrophenyl acetate + H2O => Acetate + p-Nitrophenol; rate law Michaelis-Menten; pH 7.4, 37 °C; Vmax/Km(p-Nitrophenyl acetate) 111.7 s^-1 g^-1, concentration(p-Nitrophenyl acetate) 1.5e-05 to 0.002 M, Vmax 8.667e-07 ± 3.333e-08 mol s^-1 g^-1, Km(p-Nitrophenyl acetate) 7.8e-05 ± 8e-06 M
  H2O + p-Nitrophenyl acetate => Acetate + p-Nitrophenol; rate law Michaelis-Menten; pH 7.4, 37 °C; Km(p-Nitrophenyl acetate) 0.0005 ± 6.4e-05 M, concentration(p-Nitrophenyl acetate) 1.5e-05 to 0.002 M, Vmax/Km(p-Nitrophenyl acetate) 40 s^-1 g^-1, Vmax 2e-06 ± 1e-07 mol s^-1 g^-1
  p-Nitrophenyl acetate + H2O => Acetate + p-Nitrophenol; rate law Michaelis-Menten; pH 7.4, 37 °C; Vmax 5.333e-07 ± 3.333e-08 mol s^-1 g^-1, concentration(p-Nitrophenyl acetate) 1.5e-05 to 0.002 M, Km(p-Nitrophenyl acetate) 0.0011 ± 0.0001 M, Vmax/Km(p-Nitrophenyl acetate) 4.833 s^-1 g^-1
  H2O + p-Nitrophenyl acetate => Acetate + p-Nitrophenol; rate law Michaelis-Menten; pH 7.4, 37 °C; concentration(p-Nitrophenyl acetate) 1.5e-05 to 0.002 M, Vmax 6.2e-05 ± 1.5e-06 mol s^-1 g^-1, Km(p-Nitrophenyl acetate) 4.8e-05 ± 5e-06 M, Vmax/Km(p-Nitrophenyl acetate) 1.3e+04 s^-1 g^-1
  H2O + p-Nitrophenyl acetate => Acetate + p-Nitrophenol; rate law Michaelis-Menten; pH 7.4, 37 °C; Vmax/Km(p-Nitrophenyl acetate) 2500 s^-1 g^-1, Km(p-Nitrophenyl acetate) 2.9e-05 ± 9e-06 M, Vmax 7.167e-06 ± 5e-07 mol s^-1 g^-1, concentration(p-Nitrophenyl acetate) 1.5e-05 to 0.002 M
  H2O + p-Nitrophenyl acetate => Acetate + p-Nitrophenol; rate law Activation; pH 7, 22 °C; concentration(NAD+) 0.001 M, concentration(p-Nitrophenyl acetate) 3.5e-05 M, Km(p-Nitrophenyl acetate) 8e-06 ± 4e-07 M
  p-Nitrophenyl acetate + H2O => p-Nitrophenol + Acetate; rate law Activation; pH 7, 22 °C; concentration(p-Nitrophenyl acetate) 3.5e-05 M, concentration(NADH) 8e-05 M, Km(p-Nitrophenyl acetate) 4.9e-06 ± 7e-07 M
  p-Nitrophenyl acetate + H2O => Acetate + p-Nitrophenol; rate law Activation; pH 7, 22 °C; concentration(NADH) 0 to 0.002 M, concentration(p-Nitrophenyl acetate) 3e-05 M, Activation constant(NADH) 3.5e-06 ± 6e-07 M, concentration(unknown compound) 7.5e-07 katal l^-1
  H2O + p-Nitrophenyl acetate => Acetate + p-Nitrophenol; rate law Activation; pH 7, 22 °C; concentration(p-Nitrophenyl acetate) 3e-05 M, concentration(unknown compound) 1e-06 katal l^-1, Activation constant(NAD+) 0.000117 ± 1.4e-05 M, concentration(NAD+) 0 to 0.0008 M
  p-Nitrophenyl acetate + H2O => p-Nitrophenol + Acetate; rate law Michaelis-Menten; pH 7, 22 °C; concentration(p-Nitrophenyl acetate) 3.5e-05 M, Km(p-Nitrophenyl acetate) 3.6e-06 ± 4e-07 M
  H2O + p-Nitrophenyl acetate => Acetate + p-Nitrophenol; rate law Competitive inhibition; pH 7, 22 °C; Ki(Chloral hydrate) 2.5e-06 ± 4e-07 M, concentration(Chloral hydrate) 4.2e-05 to 0.000117 M, concentration(NAD+) 0.0004 M
  p-Nitrophenyl acetate + H2O => p-Nitrophenol + Acetate; rate law Inhibition; pH 7, 22 °C; Ki(Glyceraldehyde) 0.0071 ± 0.0015 M
  p-Nitrophenyl acetate + H2O => p-Nitrophenol + Acetate; rate law Competitive inhibition; pH 7, 22 °C; concentration(Chloral hydrate) 4.2e-05 to 0.000117 M, Ki(Chloral hydrate) 0.00085 ± 7e-05 M, concentration(p-Nitrophenyl acetate) 3.5e-05 M, Km(p-Nitrophenyl acetate) 3.6e-06 ± 4e-07 M
Homo sapiens: carboxylesterase (EC 3.1.1.1). Source: Kinetic properties of human pancreatic carboxylesterase (PMID 6689130).
  p-Nitrophenyl acetate + H2O => Acetate + p-Nitrophenol; tissue pancreatic juice; activated by Taurocholate; pH 7.5, 25 °C; concentration(Taurocholate) 0.02 M, Km(p-Nitrophenyl acetate) 0.0015 M
  p-Nitrophenyl acetate + H2O => Acetate + p-Nitrophenol; tissue pancreatic juice; activated by Taurocholate; rate law Rapid equilibrium random; pH 7.5, 25 °C; Km(p-Nitrophenyl acetate) 0.0083 M, concentration(Taurocholate) 0.002 M, Kd(p-Nitrophenyl acetate) 0.0015 M, unknown 2.3, Km(Taurocholate) 0.0002 M, concentration(p-Nitrophenyl acetate) 0.001 M, unknown 0.18
Homo sapiens: carboxylesterase (EC 3.1.1.1), CES2 (O00748). Source: Characterization of pyrethroid hydrolysis by the human liver carboxylesterases hCE-1 and hCE-2 (PMID 16359636).
  H2O + p-Nitrophenyl acetate => Acetate + p-Nitrophenol; tissue liver; rate law Michaelis-Menten; recombinant; pH 8, 37 °C; kcat/Km(p-Nitrophenyl acetate) 2.333e+06 ± 1.333e+05 M^-1 s^-1, Km(p-Nitrophenyl acetate) 3.1e-05 ± 2e-06 M, kcat 70 ± 4 s^-1
Homo sapiens: carboxylesterase (EC 3.1.1.1), CES1 (P23141). Source: Characterization of pyrethroid hydrolysis by the human liver carboxylesterases hCE-1 and hCE-2 (PMID 16359636).
  p-Nitrophenyl acetate + H2O => p-Nitrophenol + Acetate; tissue liver; rate law Michaelis-Menten; recombinant; pH 8, 37 °C; kcat/Km(p-Nitrophenyl acetate) 6.333e+05 ± 2.333e+04 M^-1 s^-1, Km(p-Nitrophenyl acetate) 2.7e-05 ± 1e-06 M, kcat 17 ± 0.5 s^-1
Homo sapiens: carboxylesterase (EC 3.1.1.1), CES1 (P23141). Source: Two CES1 gene mutations lead to dysfunctional carboxylesterase 1 activity in man: clinical significance and molecular basis (PMID 18485328).
  H2O + p-Nitrophenyl acetate => p-Nitrophenol + Acetate; tissue blood; rate law Michaelis-Menten; recombinant; pH 7.4, 37 °C; Vmax 0.0004939 ± 1.43e-05 M, concentration(unknown compound) 0.02 mg/ml, Km(p-Nitrophenyl acetate) 1.777e-06 ± 1.683e-07 mol s^-1 g^-1, concentration(p-Nitrophenyl acetate) 2e-05 to 0.001 M, Vmax/Km(p-Nitrophenyl acetate) 0.07717 l g^-1 s^-1
  p-Nitrophenyl acetate + H2O => p-Nitrophenol + Acetate; tissue blood
  H2O + p-Nitrophenyl acetate => p-Nitrophenol + Acetate; tissue blood
Homo sapiens: triacylglycerol lipase (EC 3.1.1.3), CEL (P19835). Source: Kinetic properties of human pancreatic carboxylesterase (PMID 6689130).
  p-Nitrophenyl acetate + H2O => p-Nitrophenol + Acetate; tissue milk; activated by Taurocholate; pH 8.5, 37 °C; Km(p-Nitrophenyl acetate) 0.0013 M, concentration(Taurocholate) 0.02 M
Homo sapiens: acetylesterase (EC 3.1.1.6), CA2 (P00918). Source: Role of hydrophilic residues in proton transfer during catalysis by human carbonic anhydrase II (PMID 18942852).
  p-Nitrophenyl acetate + H2O => p-Nitrophenol + Acetate
  H2O + p-Nitrophenyl acetate => Acetate + p-Nitrophenol
  values for wildtype, pH 8.0, 25.0 °C: kcat/Km(p-Nitrophenyl acetate) 2800 M^-1 s^-1
  values for mutant N62T, pH 8.0, 25.0 °C: kcat/Km(p-Nitrophenyl acetate) 2880 M^-1 s^-1
  values for mutant N62D, pH 8.0, 25.0 °C: kcat/Km(p-Nitrophenyl acetate) 1900 M^-1 s^-1
  values for mutant N62A, pH 8.0, 25.0 °C: kcat/Km(p-Nitrophenyl acetate) 2220 M^-1 s^-1
  values for mutant N62V, pH 8.0, 25.0 °C: kcat/Km(p-Nitrophenyl acetate) 2360 M^-1 s^-1
Homo sapiens: acetylcholinesterase (EC 3.1.1.7), ACHE (P22303). Source: Dissection of the human acetylcholinesterase active center determinants of substrate specificity. Identification of residues constituting the anionic site, the hydrophobic site, and the acyl pocket (PMID 8349597).
  H2O + p-Nitrophenyl acetate => Acetate + p-Nitrophenol; rate law Michaelis-Menten; recombinant; pH 8, 27 °C; kcat/Km(p-Nitrophenyl acetate) 3.333e+05 M^-1 s^-1, kcat 1833 s^-1, Km(p-Nitrophenyl acetate) 0.0056 M
  H2O + p-Nitrophenyl acetate => Acetate + p-Nitrophenol
  H2O + p-Nitrophenyl acetate => p-Nitrophenol + Acetate
  p-Nitrophenyl acetate + H2O => Acetate + p-Nitrophenol; inhibited by Edrophonium; rate law Competitive inhibition (rev); recombinant; pH 8, 27 °C; Ki(Edrophonium) 4e-07 M, Km(p-Nitrophenyl acetate) 0.00045 M, concentration(Edrophonium) 0 to 0.00015 M
  H2O + p-Nitrophenyl acetate => p-Nitrophenol + Acetate; inhibited by Edrophonium
  p-Nitrophenyl acetate + H2O => Acetate + p-Nitrophenol; inhibited by Edrophonium
  H2O + p-Nitrophenyl acetate => Acetate + p-Nitrophenol; inhibited by Edrophonium
  H2O + p-Nitrophenyl acetate => p-Nitrophenol + Acetate; inhibited by Propidium; rate law Competitive inhibition; recombinant; pH 8, 27 °C; concentration(p-Nitrophenyl acetate) 0.0001 to 0.001 M, Ki(Propidium) 9e-07 M, concentration(Propidium) 0 to 1e-05 M
  H2O + p-Nitrophenyl acetate => p-Nitrophenol + Acetate; inhibited by Propidium
Ideonella sakaiensis: Carboxylic ester hydrolases (EC 3.1.1), ISF6_4831 (A0A0K8P6T7). Source: Structural and functional characterization of polyethylene terephthalate hydrolase from Ideonella sakaiensis (PMID 30502092).
  p-Nitrophenyl acetate + H2O => p-Nitrophenol + Acetate; recombinant; pH 8, 30 °C; kcat/Km(p-Nitrophenyl acetate) 3.687e+06 M^-1 s^-1, concentration(p-Nitrophenyl acetate) 5e-05 to 0.0005 M, Km(p-Nitrophenyl acetate) 0.0004311 M, kcat 1590 s^-1, concentration(unknown compound) 7e-06 M
Ideonella sakaiensis: poly(ethylene terephthalate) hydrolase (EC 3.1.1.101), ISF6_4831 (A0A0K8P6T7). Source: Active Site Flexibility as a Hallmark for Efficient PET Degradation by I. sakaiensis PETase (PMID 29590588).
  H2O + p-Nitrophenyl acetate => p-Nitrophenol + Acetate; rate law Michaelis-Menten; recombinant; pH 7.5, 22 °C; concentration(unknown compound) 2.5e-08 M, Vmax 5.217e-07 ± 1.833e-08 katal, Km(p-Nitrophenyl acetate) 0.0026 ± 0.0003 M, concentration(p-Nitrophenyl acetate) 0 to 0.014 M
  H2O + p-Nitrophenyl acetate => Acetate + p-Nitrophenol; rate law Michaelis-Menten; recombinant; pH 7.5, 22 °C; concentration(p-Nitrophenyl acetate) 0 to 0.014 M, concentration(unknown compound) 2.5e-08 M, Km(p-Nitrophenyl acetate) 0.003 ± 0.0004 M, Vmax 3.767e-07 ± 1.833e-08 katal
Lactobacillus casei: carboxylesterase (EC 3.1.1.1), Q8KT44. Source: Intracellular esterase from Lactobacillus casei LILA: nucleotide sequencing, purification, and characterization (PMID 12741535).
  H2O + p-Nitrophenyl acetate => Acetate + p-Nitrophenol; recombinant; pH 5.5, 25 °C; Km(p-Nitrophenyl acetate) 7.7e-05 M, concentration(p-Nitrophenyl acetate) 3.9e-06 to 0.004 M, Vmax 0.0002833 mol s^-1 g^-1, Vmax/Km(p-Nitrophenyl acetate) 3.667 l g^-1 s^-1, concentration(unknown compound) 0.00017 to 0.0022 mg/ml
Lactobacillus casei: arylesterase (EC 3.1.1.2), Q7WZT5. Source: Nucleotide sequencing, purification, and biochemical properties of an arylesterase from Lactobacillus casei LILA (PMID 12939078).
  p-Nitrophenyl acetate + H2O => Acetate + p-Nitrophenol; recombinant; pH 7.5, 35 °C; Vmax 0.0003333 mol s^-1 g^-1, Km(p-Nitrophenyl acetate) 0.0019 M, concentration(p-Nitrophenyl acetate) 3.9e-06 to 0.004 M, concentration(unknown compound) 6.4e-05 to 0.003 mg/ml, Vmax/Km(p-Nitrophenyl acetate) 0.1833 l g^-1 s^-1
Lactobacillus helveticus: arylesterase (EC 3.1.1.2), estA (Q9LAH7). Source: Nucleotide sequencing, purification, and biochemical properties of an arylesterase from Lactobacillus casei LILA (PMID 12939078).
  H2O + p-Nitrophenyl acetate => Acetate + p-Nitrophenol; recombinant; pH 7.5, 30 °C; concentration(unknown compound) 6.4e-05 to 0.003 mg/ml, Km(p-Nitrophenyl acetate) 0.00016 M, concentration(p-Nitrophenyl acetate) 3.9e-06 to 0.004 M, Vmax/Km(p-Nitrophenyl acetate) 12.5 l g^-1 s^-1, Vmax 0.002 mol s^-1 g^-1
Lactococcus lactis subsp. cremoris: carboxylesterase (EC 3.1.1.1), estA (A2RMI9). Source: Intracellular esterase from Lactobacillus casei LILA: nucleotide sequencing, purification, and characterization (PMID 12741535).
  H2O + p-Nitrophenyl acetate => p-Nitrophenol + Acetate; recombinant; pH 7.5, 30 °C; Vmax 0.0003833 mol s^-1 g^-1, concentration(unknown compound) 0.00017 to 0.0022 mg/ml, Km(p-Nitrophenyl acetate) 0.00047 M, Vmax/Km(p-Nitrophenyl acetate) 0.8167 l g^-1 s^-1, concentration(p-Nitrophenyl acetate) 3.9e-06 to 0.004 M
Nicotiana tabacum: Carboxylic ester hydrolases (EC 3.1.1).
  p-Nitrophenyl acetate + H2O => Acetate + p-Nitrophenol; rate law Michaelis-Menten; recombinant; pH 7.2, 25 °C; kcat 2 ± 0.1 s^-1, kcat/Km(p-Nitrophenyl acetate) 1433 M^-1 s^-1, concentration(p-Nitrophenyl acetate) 2.5e-05 to 0.002 M, Km(p-Nitrophenyl acetate) 0.0014 ± 0.0001 M, concentration(unknown compound) 0.05 to 0.1 mg/ml
Nicotiana tabacum: acetylesterase (EC 3.1.1.6), SABP2 (Q6RYA0). Source: Switching from an esterase to a hydroxynitrile lyase mechanism requires only two amino acid substitutions (PMID 20797615).
  p-Nitrophenyl acetate + H2O => Acetate + p-Nitrophenol
  p-Nitrophenyl acetate + H2O => Acetate + p-Nitrophenol; rate law Michaelis-Menten; recombinant; pH 7.2; Km(p-Nitrophenyl acetate) 0.004 M, kcat 0.08833 s^-1, concentration(p-Nitrophenyl acetate) 0 to 0.02 M, kcat/Km(p-Nitrophenyl acetate) 21.67 M^-1 s^-1, concentration(unknown compound) 0.9 mg/ml
  p-Nitrophenyl acetate + H2O => Acetate + p-Nitrophenol; rate law Michaelis-Menten; recombinant; pH 7.2; Km(p-Nitrophenyl acetate) 0.00032 M, kcat 0.25 s^-1, concentration(p-Nitrophenyl acetate) 0 to 0.02 M, concentration(unknown compound) 0.9 mg/ml, kcat/Km(p-Nitrophenyl acetate) 750 M^-1 s^-1
  p-Nitrophenyl acetate + H2O => p-Nitrophenol + Acetate; inhibited by Benzaldehyde
  p-Nitrophenyl acetate + H2O => p-Nitrophenol + Acetate; inhibited by Salicylate
  H2O + p-Nitrophenyl acetate => p-Nitrophenol + Acetate; inhibited by Benzaldehyde
  H2O + p-Nitrophenyl acetate => Acetate + p-Nitrophenol; inhibited by Benzaldehyde; rate law Competitive inhibition; recombinant; pH 7.2; concentration(unknown compound) 0.9 mg/ml, concentration(p-Nitrophenyl acetate) 0.0003 M, concentration(Benzaldehyde) 1e-06 to 0.0001 M, Ki(Benzaldehyde) 0.025 M
  H2O + p-Nitrophenyl acetate => p-Nitrophenol + Acetate
Ovis aries: aldehyde dehydrogenase (NAD+) (EC 1.2.1.3). Source: Effects of diethylstilbestrol, 2,2'-dithiodipyridine, and chloral hydrate on the esterase activity of sheep liver cytoplasmic aldehyde dehydrogenase (PMID 3768306).
  H2O + p-Nitrophenyl acetate => Acetate + p-Nitrophenol; tissue liver; inhibited by Chloral hydrate; rate law Competitive inhibition; pH 7.4, 25 °C; Ki(Chloral hydrate) 4.2e-05 M, Km(p-Nitrophenyl acetate) 5.3e-05 M, concentration(Chloral hydrate) 0 to 0.0001 M, concentration(NAD+) 0.001 M, concentration(p-Nitrophenyl acetate) 0 to 0.0001 M, concentration(unknown compound) 2.8e-07 M
  p-Nitrophenyl acetate + H2O => p-Nitrophenol + Acetate; tissue liver; rate law Michaelis-Menten; pH 7.4, 25 °C; concentration(NADH) 0.0001 M, concentration(p-Nitrophenyl acetate) 0 to 0.0002 M, Km(p-Nitrophenyl acetate) 5.7e-05 M, concentration(unknown compound) 2.8e-07 M
  H2O + p-Nitrophenyl acetate => Acetate + p-Nitrophenol; tissue liver; rate law Michaelis-Menten; pH 7.4, 25 °C; concentration(NAD+) 0.002 M, concentration(unknown compound) 2.8e-07 M, Km(p-Nitrophenyl acetate) 6e-05 M, concentration(p-Nitrophenyl acetate) 0 to 0.0002 M
  H2O + p-Nitrophenyl acetate => p-Nitrophenol + Acetate; tissue liver; rate law Michaelis-Menten; pH 7.4, 25 °C; concentration(unknown compound) 2.8e-07 M, concentration(NAD+) 0.0001 M, Km(p-Nitrophenyl acetate) 4e-05 M, concentration(p-Nitrophenyl acetate) 0 to 5e-05 M
  p-Nitrophenyl acetate + H2O => p-Nitrophenol + Acetate; tissue liver; inhibited by Diethylstilbestrol; rate law Noncompetitive partial inhibition; pH 7.4, 25 °C; concentration(unknown compound) 3.5e-07 M, Ki(Diethylstilbestrol) 3.6e-06 M, unknown 0.26, concentration(Diethylstilbestrol) 0 to 2e-05 M, concentration(p-Nitrophenyl acetate) 0 to 2e-05 M, Km(p-Nitrophenyl acetate) 2.4e-06 to 2.8e-06 M
Pseudomonas chlororaphis: Carboxylic ester hydrolases (EC 3.1.1).
  H2O + p-Nitrophenyl acetate => Acetate + p-Nitrophenol; pH 6.8, 30 °C; Km(p-Nitrophenyl acetate) 0.012 M, specific enz. activity 0.0001417 mol s^-1 g^-1
  p-Nitrophenyl acetate + H2O => p-Nitrophenol + Acetate; inhibited by Phenylmethanesulfonyl fluoride
  p-Nitrophenyl acetate + H2O => p-Nitrophenol + Acetate
  H2O + p-Nitrophenyl acetate => p-Nitrophenol + Acetate; inhibited by Phenylmethanesulfonyl fluoride
Pseudomonas chlororaphis: Carboxylic ester hydrolases (EC 3.1.1), pueB (Q9R9H2).
  p-Nitrophenyl acetate + H2O => p-Nitrophenol + Acetate
Pseudomonas chlororaphis: Carboxylic ester hydrolases (EC 3.1.1), pueB (Q9R9H2).
  H2O + p-Nitrophenyl acetate => Acetate + p-Nitrophenol
Pseudomonas fluorescens: Carboxylic ester hydrolases (EC 3.1.1).
  H2O + p-Nitrophenyl acetate => Acetate + p-Nitrophenol; rate law Michaelis-Menten; recombinant; pH 7.2, 25 °C; Km(p-Nitrophenyl acetate) 0.00045 M, kcat/Km(p-Nitrophenyl acetate) 5.4e+05 M^-1 s^-1, kcat 24.33 s^-1, concentration(unknown compound) 0.05 to 0.1 mg/ml, concentration(p-Nitrophenyl acetate) 2.5e-05 to 0.002 M
Pseudomonas fluorescens: Carboxylic ester hydrolases (EC 3.1.1), Q9LAB9.
  H2O + p-Nitrophenyl acetate => Acetate + p-Nitrophenol
Pseudomonas fluorescens: arylesterase (EC 3.1.1.2), estF (P22862). Source: Molecular basis of perhydrolase activity in serine hydrolases (PMID 15803517).
  p-Nitrophenyl acetate + H2O => p-Nitrophenol + Acetate; recombinant; pH 7.2, 25 °C; Km(p-Nitrophenyl acetate) 0.0028 ± 0.0004 M, Vmax/Km(p-Nitrophenyl acetate) 8.5e+05 l g^-1 s^-1, concentration(p-Nitrophenyl acetate) 0.0001 to 0.01 M, Vmax 0.002383 ± 0.00015 mol s^-1 g^-1
  p-Nitrophenyl acetate + H2O => p-Nitrophenol + Acetate
  H2O + p-Nitrophenyl acetate => Acetate + p-Nitrophenol
  p-Nitrophenyl acetate + H2O => Acetate + p-Nitrophenol
Rattus norvegicus: carboxylesterase (EC 3.1.1.1).
  H2O + p-Nitrophenyl acetate => p-Nitrophenol + Acetate; rate law Michaelis-Menten; pH 7.4, 37 °C; Vmax 3.5e-05 ± 1.667e-06 mol s^-1 g^-1, Km(p-Nitrophenyl acetate) 1.9e-05 ± 5e-06 M, concentration(p-Nitrophenyl acetate) 1.5e-05 to 0.002 M, Vmax/Km(p-Nitrophenyl acetate) 1.833e+04 s^-1 g^-1
  H2O + p-Nitrophenyl acetate => p-Nitrophenol + Acetate; rate law Michaelis-Menten; pH 7.4, 37 °C; concentration(p-Nitrophenyl acetate) 1.5e-05 to 0.002 M, Vmax 6.333e-06 ± 3.333e-07 mol s^-1 g^-1, Vmax/Km(p-Nitrophenyl acetate) 1333 s^-1 g^-1, Km(p-Nitrophenyl acetate) 4.9e-05 ± 1.2e-05 M
  H2O + p-Nitrophenyl acetate => Acetate + p-Nitrophenol; rate law Michaelis-Menten; pH 7.4, 37 °C; Vmax 3.833e-06 ± 1.667e-07 mol s^-1 g^-1, Vmax/Km(p-Nitrophenyl acetate) 12.33 s^-1 g^-1, Km(p-Nitrophenyl acetate) 0.0031 ± 0.0003 M, concentration(p-Nitrophenyl acetate) 1.5e-05 to 0.002 M
  H2O + p-Nitrophenyl acetate => p-Nitrophenol + Acetate; rate law Michaelis-Menten; pH 7.4, 37 °C; concentration(p-Nitrophenyl acetate) 1.5e-05 to 0.002 M, Vmax/Km(p-Nitrophenyl acetate) 6.167e+04 s^-1 g^-1, Vmax 9.167e-05 ± 5e-06 mol s^-1 g^-1, Km(p-Nitrophenyl acetate) 1.5e-05 ± 5e-06 M
  H2O + p-Nitrophenyl acetate => p-Nitrophenol + Acetate; rate law Michaelis-Menten; pH 7.4, 37 °C; Vmax/Km(p-Nitrophenyl acetate) 3000 s^-1 g^-1, Km(p-Nitrophenyl acetate) 3.7e-05 ± 7e-06 M, Vmax 1.1e-05 ± 5e-07 mol s^-1 g^-1, concentration(p-Nitrophenyl acetate) 1.5e-05 to 0.002 M
Rattus norvegicus: arylesterase (EC 3.1.1.2), Aldh1a1 (P51647). Source: Involvement of serine 74 in the enzyme-coenzyme interaction of rat liver mitochondrial aldehyde dehydrogenase (PMID 8043582).
  p-Nitrophenyl acetate + H2O => p-Nitrophenol + Acetate; tissue liver; rate law Michaelis-Menten; recombinant; pH 7.4, 25 °C; Km(p-Nitrophenyl acetate) 6.6e-05 M, concentration(p-Nitrophenyl acetate) 0 to 0.0008 M, Vmax 6.95e-06 mol s^-1 g^-1
  H2O + p-Nitrophenyl acetate => p-Nitrophenol + Acetate; tissue liver; Vmax 1.833e-07 mol s^-1 g^-1, concentration(4-Nitrophenyl acetate) 0 to 0.0008 M
  H2O + p-Nitrophenyl acetate => p-Nitrophenol + Acetate; tissue liver; concentration(4-Nitrophenyl acetate) 0 to 0.0008 M, Vmax 3.667e-07 mol s^-1 g^-1
  H2O + p-Nitrophenyl acetate => p-Nitrophenol + Acetate; tissue liver; concentration(4-Nitrophenyl acetate) 0 to 0.0008 M, Vmax 2.167e-07 mol s^-1 g^-1
  p-Nitrophenyl acetate + H2O => Acetate + p-Nitrophenol; tissue liver; activated by NAD+; Vmax 2.1e-05 mol s^-1 g^-1, concentration(4-Nitrophenyl acetate) 0 to 0.0008 M, concentration(NAD+) 5e-05 M
  p-Nitrophenyl acetate + H2O => Acetate + p-Nitrophenol; tissue liver; activated by NAD+; concentration(4-Nitrophenyl acetate) 0 to 0.0008 M, Vmax 1.683e-06 mol s^-1 g^-1, concentration(NAD+) 0.0017 M
  H2O + p-Nitrophenyl acetate => p-Nitrophenol + Acetate; tissue liver; activated by NAD+; concentration(NAD+) 0.0011 M, Vmax 3.067e-06 mol s^-1 g^-1, concentration(4-Nitrophenyl acetate) 0 to 0.0008 M
  H2O + p-Nitrophenyl acetate => Acetate + p-Nitrophenol; tissue liver; activated by NAD+; concentration(4-Nitrophenyl acetate) 0 to 0.0008 M, concentration(NAD+) 0.0019 M, Vmax 1.8e-06 mol s^-1 g^-1
  H2O + p-Nitrophenyl acetate => Acetate + p-Nitrophenol; tissue liver; activated by NADH; concentration(NADH) 1.1e-05 M, Vmax 2.817e-05 mol s^-1 g^-1, concentration(4-Nitrophenyl acetate) 0 to 0.0008 M
  H2O + p-Nitrophenyl acetate => Acetate + p-Nitrophenol; tissue liver; activated by NADH; concentration(NADH) 0.00026 M, Vmax 3.333e-06 mol s^-1 g^-1, concentration(4-Nitrophenyl acetate) 0 to 0.0008 M
  H2O + p-Nitrophenyl acetate => Acetate + p-Nitrophenol; tissue liver; activated by NADH; concentration(NADH) 0.00017 M, Vmax 6.667e-06 mol s^-1 g^-1, concentration(4-Nitrophenyl acetate) 0 to 0.0008 M
  H2O + p-Nitrophenyl acetate => p-Nitrophenol + Acetate; tissue liver; activated by NADH; concentration(NADH) 0.00027 M, concentration(4-Nitrophenyl acetate) 0 to 0.0008 M, Vmax 4.4e-06 mol s^-1 g^-1
Saccharomyces cerevisiae: triacylglycerol lipase (EC 3.1.1.3), YPR147C (Q06522). Source: Saccharomyces cerevisiae lipid droplet associated enzyme Ypr147cp shows both TAG lipase and ester hydrolase activities (PMID 29491250).
  p-Nitrophenyl acetate + H2O => p-Nitrophenol + Acetate; rate law Michaelis-Menten; recombinant; 30 °C; kcat/Km(p-Nitrophenyl acetate) 154 M^-1 s^-1, concentration(p-Nitrophenyl acetate) 0 to 0.04 M, Km(p-Nitrophenyl acetate) 0.01207 ± 0.00092 M, Vmax 0.87 ± 0.05 s^-1
Sphingobium wenxiniae: pyrethroid hydrolase (EC 3.1.1.88), pytH (C0LA90). Source: Cloning of a novel pyrethroid-hydrolyzing carboxylesterase gene from Sphingobium sp. strain JZ-1 and characterization of the gene product (PMID 19581484).
  p-Nitrophenyl acetate + H2O => p-Nitrophenol + Acetate; rate law Michaelis-Menten; recombinant; pH 7.5, 37 °C; Km(p-Nitrophenyl acetate) 0.000124 ± 5e-06 M, kcat 183 ± 9 s^-1, kcat/Km(p-Nitrophenyl acetate) 1.47e+06 ± 7e+04 M^-1 s^-1
Sus scrofa: carboxylesterase (EC 3.1.1.1).
  H2O + p-Nitrophenyl acetate => Acetate + p-Nitrophenol; rate law Michaelis-Menten; pH 7.4, 37 °C; concentration(p-Nitrophenyl acetate) 1.5e-05 to 0.002 M, Km(p-Nitrophenyl acetate) 0.00045 ± 9e-05 M, Vmax 9.167e-07 ± 6.667e-08 mol s^-1 g^-1, Vmax/Km(p-Nitrophenyl acetate) 20 s^-1 g^-1
  p-Nitrophenyl acetate + H2O => p-Nitrophenol + Acetate; rate law Michaelis-Menten; pH 7.4, 37 °C; Km(p-Nitrophenyl acetate) 0.00026 ± 0.00013 M, concentration(p-Nitrophenyl acetate) 1.5e-05 to 0.002 M, Vmax 6e-07 ± 1.167e-07 mol s^-1 g^-1, Vmax/Km(p-Nitrophenyl acetate) 23.33 s^-1 g^-1
  H2O + p-Nitrophenyl acetate => p-Nitrophenol + Acetate; rate law Michaelis-Menten; pH 7.4, 37 °C; concentration(p-Nitrophenyl acetate) 1.5e-05 to 0.002 M, Km(p-Nitrophenyl acetate) 9.2e-05 ± 1.1e-05 M, Vmax/Km(p-Nitrophenyl acetate) 300 s^-1 g^-1, Vmax 2.833e-06 ± 1e-07 mol s^-1 g^-1
  p-Nitrophenyl acetate + H2O => Acetate + p-Nitrophenol; rate law Michaelis-Menten; pH 7.4, 37 °C; Vmax/Km(p-Nitrophenyl acetate) 300 s^-1 g^-1, concentration(p-Nitrophenyl acetate) 1.5e-05 to 0.002 M, Km(p-Nitrophenyl acetate) 7.7e-05 ± 2.6e-05 M, Vmax 2.333e-06 ± 5e-07 mol s^-1 g^-1
  H2O + p-Nitrophenyl acetate => Acetate + p-Nitrophenol; rate law Michaelis-Menten; pH 7.4, 37 °C; Vmax 4.5e-07 ± 3.333e-08 mol s^-1 g^-1, Km(p-Nitrophenyl acetate) 0.0017 ± 0.0002 M, Vmax/Km(p-Nitrophenyl acetate) 2.667 s^-1 g^-1, concentration(p-Nitrophenyl acetate) 1.5e-05 to 0.002 M
  H2O + p-Nitrophenyl acetate => p-Nitrophenol + Acetate; rate law Michaelis-Menten; pH 7.4, 37 °C; Vmax/Km(p-Nitrophenyl acetate) 9.833 s^-1 g^-1, concentration(p-Nitrophenyl acetate) 1.5e-05 to 0.002 M, Km(p-Nitrophenyl acetate) 0.00078 ± 6e-05 M, Vmax 7.667e-07 ± 3.333e-08 mol s^-1 g^-1
  H2O + p-Nitrophenyl acetate => Acetate + p-Nitrophenol; rate law Michaelis-Menten; pH 7.4, 37 °C; Vmax/Km(p-Nitrophenyl acetate) 6.333e+04 s^-1 g^-1, Vmax 0.00038 ± 1.333e-05 mol s^-1 g^-1, Km(p-Nitrophenyl acetate) 6e-05 ± 9e-06 M, concentration(p-Nitrophenyl acetate) 1.5e-05 to 0.002 M
  p-Nitrophenyl acetate + H2O => p-Nitrophenol + Acetate; rate law Michaelis-Menten; pH 7.4, 37 °C; Km(p-Nitrophenyl acetate) 9.6e-05 ± 1.7e-05 M, Vmax/Km(p-Nitrophenyl acetate) 316.7 s^-1 g^-1, Vmax 3e-06 ± 1.667e-07 mol s^-1 g^-1, concentration(p-Nitrophenyl acetate) 1.5e-05 to 0.002 M
Sus scrofa: carboxylesterase (EC 3.1.1.1), Q29550. Source: Nucleoside ester prodrug substrate specificity of liver carboxylesterase (PMID 16223870).
  p-Nitrophenyl acetate + H2O => p-Nitrophenol + Acetate; tissue liver; pH 7.4, 37 °C; kcat/Km(p-Nitrophenyl acetate) 3.866e+04 M^-1 s^-1, kcat 20.15 ± 0.705 s^-1, concentration(unknown compound) 0.00138 mg/ml, Vmax 0.001007 ± 3.533e-05 mol s^-1 g^-1, concentration(p-Nitrophenyl acetate) 3e-06 to 0.006 M, Km(p-Nitrophenyl acetate) 0.00052 ± 6e-05 M
Thermobifida alba: cutinase (EC 3.1.1.74), est2 (F7IX06). Source: Biochemical and genetic analysis of a cutinase-type polyesterase from a thermophilic Thermobifida alba AHK119 (PMID 22183084).
  H2O + p-Nitrophenyl acetate => p-Nitrophenol + Acetate; recombinant; pH 6, 37 °C; Vmax 6.617e-05 ± 3.833e-06 mol s^-1 g^-1, kcat/Km(p-Nitrophenyl acetate) 640 ± 70 M^-1 s^-1, Km(p-Nitrophenyl acetate) 0.00322 ± 0.00015 M, kcat 2.06 ± 0.12 s^-1
Thermobifida cellulosilytica: cutinase (EC 3.1.1.74), cut1 (E9LVH8).
  p-Nitrophenyl acetate + H2O => p-Nitrophenol + Acetate; rate law Michaelis-Menten; recombinant; pH 7, 25 °C; Km(p-Nitrophenyl acetate) 0.000127 ± 1.2e-05 M, kcat 211.9 ± 3.1 s^-1
Thermobifida cellulosilytica: cutinase (EC 3.1.1.74), cut2 (E9LVH9).
  p-Nitrophenyl acetate + H2O => p-Nitrophenol + Acetate; rate law Michaelis-Menten; recombinant; pH 7, 25 °C; Km(p-Nitrophenyl acetate) 0.0002 ± 1.2e-05 M, kcat 2.4 ± 0.2 s^-1
Thermobifida fusca: cutinase (EC 3.1.1.74), cut2 (E9LVI0).
  H2O + p-Nitrophenyl acetate => p-Nitrophenol + Acetate; rate law Michaelis-Menten; recombinant; pH 7, 25 °C; kcat 39.5 ± 3 s^-1, Km(p-Nitrophenyl acetate) 0.000167 ± 2.9e-05 M
Thermobifida halotolerans: Carboxylic ester hydrolases (EC 3.1.1), H6WX58.
  p-Nitrophenyl acetate + H2O => p-Nitrophenol + Acetate
Vibrio vulnificus: carboxylesterase (EC 3.1.1.1), frsA (Q8DF91). Source: Purification and biochemical characterization of FrsA protein from Vibrio vulnificus as an esterase (PMID 30951551).
  H2O + p-Nitrophenyl acetate => Acetate + p-Nitrophenol; rate law Michaelis-Menten; recombinant; 25 °C; Vmax 6.4e-06 ± 4e-07 M s^-1, concentration(unknown compound) 9.5e-06 M, kcat 0.67 s^-1, Km(p-Nitrophenyl acetate) 0.0186 ± 0.0013 M, kcat/Km(p-Nitrophenyl acetate) 36 M^-1 s^-1, concentration(p-Nitrophenyl acetate) 5e-05 to 0.006 M